Olfr1264 (MGI:MGI:3031098)
GO-CAM causal activity model. Organism: Mus musculus.

Annotated activities:
- Or4c3 acts causally upstream of or within sensory perception of smell [PMID 14611657]
- Or4c3 acts causally upstream of or within G protein-coupled receptor signaling pathway [PMID 14611657]
- Or4c3 has olfactory receptor activity [PMID 14611657]
Other statements:
- Or4c3 (located in membrane) [PMID 14611657]